Ferulate (cpd01059) in ModelSEED biochemistry

formula C10H9O4, charge -1, mass 193.0; SMILES COc1cc(/C=C/C(=O)[O-])ccc1O; InChIKey KSEBMYQBYZTDHS-HWKANZROSA-M

Synonyms: (2E)-3-(4-hydroxy-3-methoxyphenyl)prop-2-enoate; (E)-ferulate; 3-Methoxy-4-hydroxy-trans-cinnamate; 3-methoxy-4-hydroxy-trans-cinnamate; 3-methoxy-4-hydroxycinnamic acid; 4-Hydroxy-3-methoxycinnamic acid; 4-hydroxy-3-methoxycinnamate; 4-hydroxy-3-methoxycinnamic acid

KEGG C01494; MetaCyc FERULIC-ACID; ChEBI 29749; BiGG fer

Formed in:
- S-Adenosyl-L-methionine + Caffeate <=> S-Adenosyl-homocysteine + H+ + Ferulate (rxn02414, EC 2.1.1.68)
- H2O + N-Feruloylglycine <=> Glycine + Ferulate (rxn02555, EC 3.5.1.71)
- H+ + Scopoletin => Ferulate (rxn02556)
- H2O + NAD + Ferulaldehyde <=> NADH + 2 H+ + Ferulate (rxn03970, EC 1.2.1.68)
- H2O + NADP + Ferulaldehyde <=> NADPH + 2 H+ + Ferulate (rxn03971, EC 1.2.1.68)
- H2O + Feruloyl-polysaccharide <=> Ferulate + Glycan (rxn07229, EC 3.1.1.73)
- Ferulate [inside] <=> Ferulate [outside] (rxn12795)
- H2O + Feruloyl-polysaccharides <=> 2 H+ + Ferulate + Polysaccharides (rxn17779, EC 3.1.1.73)
- H2O + Ferulaldehyde + NAD-P-OR-NOP <=> 2 H+ + Ferulate + NADH-P-OR-NOP (rxn22875, EC 1.2.1.68)
- NAD + Ferulaldehyde => NADH + Ferulate (rxn30781)
- NADP + Ferulaldehyde => NADPH + Ferulate (rxn30782)
- Pelargonidin 3-glucoside + 1-Feruloyl-D-glucose => H+ + Ferulate + Pelargonidin 3,7-di-O-beta-D-glucoside (rxn41384)
- Cyanidin 3-O-glucoside + 1-Feruloyl-D-glucose => H+ + Ferulate + cyanidin-3,5-diglucoside (rxn44405)
- Cyanidin 3-O-glucoside + 1-Feruloyl-D-glucose <=> H+ + Ferulate + Cyanidin 3,7-di-O-beta-D-glucoside (rxn45062)
- Mirtillin + 1-Feruloyl-D-glucose <=> H+ + Ferulate + Delphinidin 3,7-di-O-beta-D-glucoside (rxn46818)
- H2O + Feruloyl-CoA => CoA + H+ + Ferulate (rxn52234)
Consumed in:
- ATP + CoA + Ferulate <=> PPi + AMP + Feruloyl-CoA (rxn01571, EC 6.2.1.12, 6.2.1.34)
- NADPH + O2 + H+ + Ferulate => H2O + NADP + 5-Hydroxyferulate (rxn02554, EC 1.14.13.-)
- ATP + CoA + Ferulate <=> Feruloyl-CoA + Products of ATP breakdown (rxn06959, EC 6.2.1.34)
- UDP-glucose + Ferulate <=> UDP + 1-Feruloyl-D-glucose (rxn14079, EC 2.4.1.120, 2.4.1.126)
- H+ + Ferulate => CO2 + 4-Vinylguaiacol (rxn24563, EC 4.1.1.-, 4.1.1.102)
- Ferulate <=> 2'-Hydroxyferulic acid (rxn28470)
- NADPH + O2 + Ferulate => NADP + 5-Hydroxyferulate (rxn30775)
- H2O + Ferulate <=> 2 H+ + 2'-Hydroxyferulic acid (rxn32391)
- O2 + 2-Oxoglutarate + Ferulate => CO2 + Succinate + (E)-6'-hydroxyferulate (rxn41605)
- O2 + Ferulate + Reduced flavin <=> H2O + Flavin (rxn43078)
- ATP + CoA + Ferulate <=> ADP + Phosphate + Feruloyl-CoA (rxn49279)